Transcription activation by ARM

Organism: Drosophila melanogaster
Source: Reactome R-DME-209421

Spatzle (SPZ) dimer binding leads to Toll (TL) receptor homodimerisation and activation.
PMID: 15473860, 15041171, 16520547

Parent pathway: WG ligand bound to FZ receptors

Steps in order:

1. PYGO binds to the LGS:ARM complex
PYGO + LGS:ARM -> LGS:ARM:PYGO
Location: nucleoplasm
The now nuclear Legless:Armadillo (LGS:ARM) complex binds to the nuclear anchor Pygopus (PYGO).
Where:
  LGS:ARM = complex of LGS, ARM
  LGS:ARM:PYGO = complex of PYGO, LGS:ARM
PMID: 16554443, 15208637, 16169192, 11955446
Follows, from another pathway: LGS dissociates from the PYGO complex (in Transport of ARM to the nucleus); LGS:ARM complex transports from the cytosol to the nucleus (in Transport of ARM to the nucleus)
Leads to: step 2

2. ARM displaces GRO and binds to PAN which activates transcription
LGS:ARM:PYGO + GRO:PAN -> PAN:LGS:ARM:PYGO + GRO
Location: nucleoplasm
Armadillo (ARM) in its complex binds to Pangolin (PAN) and transcription is now activated.
Where:
  GRO:PAN = complex of PAN, GRO
  PAN:LGS:ARM:PYGO = complex of LGS:ARM:PYGO, PAN
PMID: 16169192, 15043810, 15768032, 11955446
Follows, from another pathway: In the absence of ARM, GRO binds to PAN and inhibits transcription (in WG ligand not bound to FZ receptors)

Genes (5): arm, gro, lgs, pan, pygo